GTPBP3
Organism: Homo sapiens
Identifier: Q969Y2
Protein name: 5-taurinomethyluridine-[tRNA] synthase subunit GTPB3, mitochondrial

Regulation collected from pathway and interaction resources:
1. FOXP3 (Forkhead box protein P3) regulates transcription of GTPBP3 [HTRIdb; PMID 20554955]
2. TP73 (Tumor protein p73) regulates transcription of GTPBP3 [HTRIdb; PMID 21245298]
3. Binding partners, no direction known: CIC [HPRD, SPIKE; PMID 16713569]; DCAF8 [HPRD, SPIKE; PMID 16189514, 16713569]; PARP11 [HPRD, HuRI, SPIKE; PMID 16189514, 16713569]; PRPF3 [HPRD, SPIKE; PMID 16189514, 16713569]; RIBC2 [HPRD, SPIKE; PMID 16189514, 16713569]; SINHCAF [HPRD, SPIKE; PMID 16189514, 16713569]

Intercellular roles and location: intracellular